Nitric Oxide Signaling and Its Association with Ubiquitin-Mediated Proteasomal Degradation in Plants
Nitric Oxide Signaling and Its Association with Ubiquitin-Mediated Proteasomal Degradation in Plants. Anjali Pande, et al. Int J Mol Sci. 2022 Feb;23(3):1657. PMC8835921, F2

Nitric oxide signaling associated with ubiquitin-mediated proteolysis in plants: (a) represents the N-degron pathway (already described in detail in ); (b) under certain environmental conditions, NO can trigger ubiquitin-mediated proteasomal degradation of some proteins via S-nitrosylation, for example, APX1 and ABI5; (c) meanwhile, NO can also protect certain proteins by preventing their degradation via S-nitrosylation; (d) NO-mediated PTMs, such as tyrosine nitration, also leads to the proteolytic degradation via ubiquitin-mediated PTMs. Limited evidence is available for these pathways in plants; therefore, the dashed lines and question marks are used which represent further clarification of these signaling pathways in plants. SNO represents S-nitrosothiol; NO2-Tyr represents tyrosine nitration. The structure of Arg-tRNAArg and ATE1 is reprinted (adapted) with permission from [].
